SdhR regulon
Variovorax paradoxus S110, RegPrecise 3

Biological process: Tricarboxylic acid cycle
Regulator family: GntR/Others
Regulator locus tag: Vapar_1431
Regulog: SdhR - Comamonadaceae
Regulator type: Transcription factor
Size: 13 genes in 3 operons
Method: comparative genomics reconstruction; positions are relative to the first gene's start codon

Regulated operons:
- sdhR-sdhC-sdhD-sdhA-sdhB-COG2938-gltA. Site: TCTTATGTCTTATATAAGATATGCTC at -4 (score 6.8). Genes: sdhR (Vapar_1431): Transcriptional regulator of TCA cycle, GntR family; sdhC (Vapar_1430): Succinate dehydrogenase cytochrome b-556 subunit; sdhD (Vapar_1429): Succinate dehydrogenase hydrophobic membrane anchor protein; sdhA (Vapar_1428): Succinate dehydrogenase flavoprotein subunit (EC 1.3.99.1); sdhB (Vapar_1427): Succinate dehydrogenase iron-sulfur protein (EC 1.3.99.1); COG2938 (Vapar_1426): succinate dehydrogenase iron-sulfur subunit; gltA (Vapar_1425): Citrate synthase (si) (EC 2.3.3.1).
- mdh-tam-citE-Aave_2209-acnB. Site: GAGCATATCTTATATAAGACATAAGA at -151 (score 6.8). Genes: mdh (Vapar_1432): Malate dehydrogenase (EC 1.1.1.37); tam (Vapar_1433): Trans-aconitate 2-methyltransferase (EC 2.1.1.144); citE (Vapar_1434): Citrate lyase beta chain (EC 4.1.3.6); Aave_2209 (Vapar_1435): hypothetical protein; acnB (Vapar_1436): Aconitate hydratase (EC 4.2.1.3).
- aceA. Site: AAATATGTCTTCTATAAGACATAAGA at -97 (score 7.1). Genes: aceA (Vapar_1869): Isocitrate lyase (EC 4.1.3.1).
